An enzyme

Reaction:
  a dihydroceramide + 2 ferrocytochrome b5 + O2 + 2 H+ = a (2'R)-2'-hydroxydihydroceramide + 2 ferricytochrome b5 + H2O

Reactions in KEGG:
  Dihydroceramide + 2 Ferrocytochrome b5 + Oxygen + 2 H+ <=> (2'R)-2'-Hydroxydihydroceramide + 2 Ferricytochrome b5 + H2O (R11003)

Substrates:
  dihydroceramide; ferrocytochrome b5; O2; H+

Products:
  (2'R)-2'-hydroxydihydroceramide; ferricytochrome b5; H2O

Name of this enzyme: dihydroceramide fatty acyl 2-hydroxylase
EC 1.14.18.7
Class: Oxidoreductases > Acting on paired donors, with incorporation or reduction of molecular oxygen > With another compound as one donor, and incorporation of one atom of oxygen into the other donor
Systematic name: dihydroceramide,ferrocytochrome-b5:oxygen oxidoreductase (fatty acyl 2-hydroxylating)
Also called: FAH1 (gene name); FAH2 (gene name); plant sphingolipid fatty acid 2-hydroxylase

Comment:
  The enzyme, characterized from plants, catalyses the hydroxylation of carbon 2 of long- or very-long-chain fatty acids attached to sphinganine during de novo ceramide synthesis. The enzyme requires an external cytochrome b5 as the electron donor. The newly introduced 2-hydroxyl group has R-configuration. cf. EC 1.14.18.6, 4-hydroxysphinganine ceramide fatty acyl 2-hydroxylase.

Orthologs:
  dihydroceramide fatty acyl 2-hydroxylase (FAH, K19706): Arabidopsis FAH1, FAH2

History:
  EC 1.14.18.7 created 2015

References:
  Nagano M et al. Functional association of cell death suppressor, Arabidopsis Bax inhibitor-1, with fatty acid 2-hydroxylation through cytochrome b(5). Plant J 58:122-34 (2009) PMID:19054355
  Nagano M et al. Arabidopsis sphingolipid fatty acid 2-hydroxylases (AtFAH1 and AtFAH2) are functionally differentiated in fatty acid 2-hydroxylation and stress responses. Plant Physiol 159:1138-48 (2012) PMID:22635113
  Nagano M et al. Plant sphingolipid fatty acid 2-hydroxylases have unique characters unlike their  animal and fungus counterparts. Plant Signal Behav 7:1388-92 (2012) PMID:22918503
